MNXR155311: CARBOXYMETHYLENEBUTENOLIDASE-RXN

Reaction: 4-carboxylatomethylenebut-2-en-4-olide (MNXM1091953) + H2O (WATER) = Maleylacetate (MNXM1093340)
Not balanced or not checked.
Compounds:
- 4-carboxylatomethylenebut-2-en-4-olide (MNXM1091953; biggM:4cnbt)
- H2O (WATER; mnx:WATER), H2O, charge 0, SMILES [H]O[H]
- Maleylacetate (MNXM1093340; biggM:malac)

The same reaction in each source database:
- BiGG CMLBL (CARBOXYMETHYLENEBUTENOLIDASE-RXN): H+ + Maleylacetate = H2O H2O + 4-carboxylatomethylenebut-2-en-4-olide
